bryostatin biosynthesis

Organisms with evidence: Candidatus Endobugula sertula
Source: MetaCyc
The source copy stores no step order; order and directions below are inferred from shared metabolites.

Steps:
1. malonyl-CoA + a holo [BryU acyl-carrier protein] => coenzyme A + a malonyl-[BryU acyl-carrier protein] (EC 2.3.1.39; RXN-20481)
   enzyme: [acyl-carrier-protein] S-malonyltransferase [Candidatus Endobugula sertula], encoded by bryP (A2CLL7)
   follows step 14, 3
2. a malonyl-[BryU acyl-carrier protein] + H+ => an acetyl-[BryU acyl-carrier protein] + CO2 (EC 4.1.1.M15; RXN-20480)
   enzyme: malonyl-[acp] decarboxylase [Candidatus Endobugula sertula], encoded by bryQ (A2CLL8)
3. an acetyl-[BryU acyl-carrier protein] + a (5S,6E,11E,13S,15R,16R)-5,13,15,16-tetrahydroxy-11-(2-methoxy-2-oxoethylidene)-8,8-dimethyl-3,9-dioxoheptadec-6-enoyl-[BryB polyketide synthase] + H2O => a (6E,11E,13S,15R,16R)-3-acetyl-3,5,13,15,16-pentahydroxy-11-(2-methoxy-2-oxoethylidene)-8,8-dimethyl-9-oxoheptadec-6-enoyl-[BryB polyketide synthase] + a holo [BryU acyl-carrier protein] + H+ (EC 2.3.3.M3; RXN-20469)
   enzyme: BryU:BryB acetyltransferase [Candidatus Endobugula sertula], encoded by bryR (A2CLL9)
   follows step 18
4. a (6E,11E,13S,15R,16R)-3-acetyl-3,5,13,15,16-pentahydroxy-11-(2-methoxy-2-oxoethylidene)-8,8-dimethyl-9-oxoheptadec-6-enoyl-[BryB polyketide synthase] => a (6E,11E,13S,15R,16R)-3-acetyl-5,13,15,16-tetrahydroxy-11-(2-methoxy-2-oxoethylidene)-8,8-dimethyl-9-oxoheptadec-2,6-dienoyl-[BryB polyketide synthase] + H2O (EC 4.2.1.M29; RXN-20470)
   enzyme: (6E,11E,13S,15R,16R)-3-acetyl-3,5,13,15,16-pentahydroxy-11-(2-methoxy-2-oxoethylidene)-8,8-dimethyl-9-oxoheptadec-6-enoyl-[PKS] dehydratase [Candidatus Endobugula sertula], encoded by bryT (A0A1D2QR82)
5. S-adenosyl-L-methionine + a (6E,11E,13S,15R,16R)-3-acetyl-5,13,15,16-tetrahydroxy-11-(2-methoxy-2-oxoethylidene)-8,8-dimethyl-9-oxoheptadec-2,6-dienoyl-[BryB polyketide synthase] => S-adenosyl-L-homocysteine + a (6E,11E,13S,15R,16R)-3-methylacetyl-5,13,15,16-tetrahydroxy-11-(2-methoxy-2-oxoethylidene)-8,8-dimethyl-9-oxoheptadec-2,6-dienoyl-[BryB polyketide synthase] (EC 2.1.1.-; RXN-20471)
   enzyme: β-branch methyltransferase [Candidatus Endobugula sertula], encoded by bryB (A2CLL1)
6. a (6E,11E,13S,15R,16R)-3-methylacetyl-5,13,15,16-tetrahydroxy-11-(2-methoxy-2-oxoethylidene)-8,8-dimethyl-9-oxoheptadec-2,6-dienoyl-[BryB polyketide synthase] => a (3E,6E,11E,13S,15R,16R)-5,13,15,16-tetrahydroxy-3,11-di(2-methoxy-2-oxoethylidene)-8,8-dimethyl-9-oxoheptadec-2,6-dienoyl-[BryB polyketide synthase] (EC 5.3.3.-; RXN-20472)
   no enzyme is linked to this step in the database
7. a malonyl-[BryP acyl-carrier protein] + a (2E,5Z,7S,8E,13E,15S,17R,18R)-7,15,17,18-tetrahydroxy-5,13-bis(2-methoxy-2-oxoethylidene)-10,10-dimethyl-11-oxononadeca-2,8-dienoyl-[BryC PKS] + 2 S-adenosyl-L-methionine => a 4-[(4Z)-4-(2-methoxy-2-oxoethylidene)-6-[(1E,6E)-8-methoxy-3,3-dimethyl-4,8-dioxo-6-[(2S,4R,5R)-2,4,5-trihydroxyhexyl]octa-1,6-dien-1-yl]oxan-2-yl]-2,2-dimethyl-3-oxobutanoyl-[BryC PKS] + CO2 + a holo [BryP acyl-carrier protein] + 2 S-adenosyl-L-homocysteine + H+ (EC 2.3.1.-; RXN-20474)
   enzyme: bryostatin polyketide synthase BryC [Candidatus Endobugula sertula], encoded by bryC (A2CLL2)
   follows step 11, 12
8. 2 malonyl-[BryP acyl-carrier protein] + a 4-[(4Z)-4-(2-methoxy-2-oxoethylidene)-6-[(1E,6E)-8-methoxy-3,3-dimethyl-4,8-dioxo-6-[(2S,4R,5R)-2,4,5-trihydroxyhexyl]octa-1,6-dien-1-yl]oxan-2-yl]-2,2-dimethyl-3-oxobutanoyl-[BryC PKS] + NADPH + 3 H+ => a 5-hydroxy-8-[(4Z)-4-(2-methoxy-2-oxoethylidene)-6-[(1E,6E)-8-methoxy-3,3-dimethyl-4,8-dioxo-6-[(2S,4R,5R)-2,4,5-trihydroxyhexyl]octa-1,6-dien-1-yl]oxan-2-yl]-6,6-dimethyl-3,7-dioxooctanoyl-[BryC PKS] + 2 CO2 + 2 holo [BryP acyl-carrier protein] + NADP+ (EC 2.3.1.-; RXN-20475)
   enzyme: bryostatin polyketide synthase BryC [Candidatus Endobugula sertula], encoded by bryC (A2CLL2)
   follows step 12
9. a 3,5,7-trihydroxy-10-[(4Z)-4-(2-methoxy-2-oxoethylidene)-6-[(1E,6E)-8-methoxy-3,3-dimethyl-4,8-dioxo-6-[(2S,4R,5R)-2,4,5-trihydroxyhexyl]octa-1,6-dien-1-yl]oxan-2-yl]-8,8-dimethyl-9-oxodecanoyl-[BryD PKS] => bryostatin 0 + a holo [BryD polyketide synthase] (RXN-20477)
   no enzyme is linked to this step in the database
   follows step 10
10. a malonyl-[BryP acyl-carrier protein] + a 5-hydroxy-8-[(4Z)-4-(2-methoxy-2-oxoethylidene)-6-[(1E,6E)-8-methoxy-3,3-dimethyl-4,8-dioxo-6-[(2S,4R,5R)-2,4,5-trihydroxyhexyl]octa-1,6-dien-1-yl]oxan-2-yl]-6,6-dimethyl-3,7-dioxooctanoyl-[BryC PKS] + a holo [BryD polyketide synthase] + 2 NADPH + 3 H+ => a 3,5,7-trihydroxy-10-[(4Z)-4-(2-methoxy-2-oxoethylidene)-6-[(1E,6E)-8-methoxy-3,3-dimethyl-4,8-dioxo-6-[(2S,4R,5R)-2,4,5-trihydroxyhexyl]octa-1,6-dien-1-yl]oxan-2-yl]-8,8-dimethyl-9-oxodecanoyl-[BryD PKS] + a holo [BryP acyl-carrier protein] + a holo [BryC polyketide synthase] + CO2 + 2 NADP+ (EC 2.3.1.-; RXN-20476)
   enzyme: bryostatin polyketide synthase BryD [Candidatus Endobugula sertula], encoded by bryD (A2CLL4)
   follows step 8, 12
11. a malonyl-[BryP acyl-carrier protein] + a (3E,6E,11E,13S,15R,16R)-5,13,15,16-tetrahydroxy-3,11-di(2-methoxy-2-oxoethylidene)-8,8-dimethyl-9-oxoheptadec-2,6-dienoyl-[BryB polyketide synthase] + a holo [BryC polyketide synthase] + NADPH + 2 H+ => a (2E,5Z,7S,8E,13E,15S,17R,18R)-7,15,17,18-tetrahydroxy-5,13-bis(2-methoxy-2-oxoethylidene)-10,10-dimethyl-11-oxononadeca-2,8-dienoyl-[BryC PKS] + a holo [BryP acyl-carrier protein] + CO2 + a holo [BryB polyketide synthase] + H2O + NADP+ (EC 2.3.1.-; RXN-20473)
   enzyme: bryostatin polyketide synthase BryC [Candidatus Endobugula sertula], encoded by bryC (A2CLL2)
   follows step 6, 12
12. malonyl-CoA + a holo [BryP acyl-carrier protein] => coenzyme A + a malonyl-[BryP acyl-carrier protein] (EC 2.3.1.39; RXN-20482)
   enzyme: [acyl-carrier-protein] S-malonyltransferase [Candidatus Endobugula sertula], encoded by bryP (A2CLL7)
   follows step 13, 18, 7, 8, 10
13. 3 malonyl-[BryP acyl-carrier protein] + a D-lactyl-[BryA polyketide synthase] + 2 NADPH + 5 H+ => a (5R,7R,8R)-5,7,8-trihydroxy-3-oxononanoyl-[BryA polyketide synthase] + 3 CO2 + 3 holo [BryP acyl-carrier protein] + 2 NADP+ (EC 2.3.1.-; RXN-20463)
   enzyme: bryostatin ployketide synthase BryA [Candidatus Endobugula sertula], encoded by bryA (Q5QGY3)
   follows step 19
14. an acetyl-[BryU acyl-carrier protein] + a (5R,7R,8R)-5,7,8-trihydroxy-3-oxononanoyl-[BryA polyketide synthase] + H2O => a 3-acetyl-(3,5R,7R,8R)-3,5,7,8-tetrahydroxynonanoyl-[BryA polyketide synthase] + a holo [BryU acyl-carrier protein] + H+ (EC 2.3.3.M3; RXN-20464)
   enzyme: BryU:BryA acetyltransferase [Candidatus Endobugula sertula], encoded by bryR (A2CLL9)
   follows step 2
15. a 3-acetyl-(3,5R,7R,8R)-3,5,7,8-tetrahydroxynonanoyl-[BryA polyketide synthase] => a 3-acetyl-(5R,7R,8R)-5,7,8-trihydroxynon-2-enoyl-[BryA polyketide synthase] + H2O (EC 4.2.1.M29; RXN-20465)
   enzyme: 3-acetyl-(3,5R,7R,8R)-3,5,7,8-tetrahydroxynonanoyl-[PKS] dehydratase [Candidatus Endobugula sertula], encoded by bryT (A0A1D2QR82)
16. S-adenosyl-L-methionine + a 3-acetyl-(5R,7R,8R)-5,7,8-trihydroxynon-2-enoyl-[BryA polyketide synthase] => S-adenosyl-L-homocysteine + a 3-methylacetyl-(5R,7R,8R)-5,7,8-trihydroxynon-2-enoyl-[BryA polyketide synthase] (EC 2.1.1.-; RXN-20466)
   enzyme: β-branch methyltransferase [Candidatus Endobugula sertula], encoded by bryA (Q5QGY3)
17. a 3-methylacetyl-(5R,7R,8R)-5,7,8-trihydroxynon-2-enoyl-[BryA polyketide synthase] => a (3E,5S,7R,8R)-5,7,8-trihydroxy-3-(2-methoxy-2-oxoethylidene)nonanoyl-[BryA polyketide synthase] (EC 5.3.3.-; RXN-20467)
   enzyme: β-branch isomerase [Candidatus Endobugula sertula], encoded by bryB (A2CLL1)
18. 4 malonyl-[BryP acyl-carrier protein] + a (3E,5S,7R,8R)-5,7,8-trihydroxy-3-(2-methoxy-2-oxoethylidene)nonanoyl-[BryA polyketide synthase] + a holo [BryB polyketide synthase] + 2 S-adenosyl-L-methionine + 2 NADPH + 4 H+ => a (5S,6E,11E,13S,15R,16R)-5,13,15,16-tetrahydroxy-11-(2-methoxy-2-oxoethylidene)-8,8-dimethyl-3,9-dioxoheptadec-6-enoyl-[BryB polyketide synthase] + 4 holo [BryP acyl-carrier protein] + a holo [BryA polyketide synthase] + 2 S-adenosyl-L-homocysteine + 4 CO2 + 2 NADP+ + H2O (EC 2.3.1.-; RXN-20468)
   enzyme: bryostatin polyketide synthase BryB [Candidatus Endobugula sertula], encoded by bryB (A2CLL1)
   follows step 11, 12
19. a holo [BryA polyketide synthase] + 3-phospho-D-glycerate + NADPH + 2 H+ => a D-lactyl-[BryA polyketide synthase] + phosphate + H2O + NADP+ (RXN-20460)
   enzyme: 3-phospho-D-glycerate reductase [Candidatus Endobugula sertula], encoded by bryA (Q5QGY3)

Genes (8): bryP, bryQ, bryR, bryT, bryB, bryC, bryD, bryA

Identifier: PWY-8047
Pathway class: Polyketide Biosynthesis
Expected taxonomic range: Candidatus Endobugula
